RNF123 (Homo sapiens): relations recorded in Comparative Toxicogenomics Database
This database curates links between chemicals and genes. Its gene-to-gene pairs are inferred by rule, often only because both genes are linked to the same chemical, so the cited papers may not show a direct effect.

RNF123 is affected by Aflatoxin B2 alpha [PMID 30157460]; CGP 52608 [PMID 28238834]; FR900359 [PMID 37730182]; N(alpha)-methyl-L-tryptophan [PMID 31054353]; acrolein [PMID 32699268]; aflatoxin B1 [PMID 30157460]; alpha-pinene [PMID 32699268]; aristolochic acid A [PMID 33212167]; benzo[a]pyrene [PMID 30157460]; benzo[e]pyrene [PMID 30157460]; cadmium atom [PMID 35301059]; cyclosporin A [PMID 20106945, 25562108]; doxorubicin [PMID 29803840]; exemestane [PMID 17254854]; ivermectin [PMID 32959892]; methapyrilene [PMID 30157460]; ozone [PMID 32699268]; paracetamol [PMID 21420995]; uranium atom [PMID 15672453]; valproic acid [PMID 29154799]; volatile organic compound [PMID 32699268].
RNF123 is in a complex with RORA.